Candidate Homo sapiens genes, from OCR of the figure and alias matching: ATG13, MIR99A, MIR15A, MIR18A, MIR20A, MIR106B, MIR106A, MIR423, MIR25, ATG7, ATG3, ATG5, MIR23B, MIR30A, MIR17, MIR183, MIR34A, ATG12, ATG10, ATG14, LAMP2, MIR152
Candidate Mus musculus genes, from OCR of the figure and alias matching: Atg13, Mir99a, Mir15a, Mir20a, Mir106b, Mir106a, Mir423, Mir25, Atg7, Atg3, Atg5, Mir23b, Mir30a, Mir17, Mir183, Mir34a, Atg12, Atg10, Atg14, Lamp2, Mir152

Caption: Role of miRNAs in autophagy pathway. Autophagy process is illustrated in four steps (A–D), in which miRNAs affect each of autophagy components. The various roles of miRNAs demonstrate that miRNA gene expression can regulate components of autophagy pathway. Some of these miRNAs have important role in each step of autophagy process. Autophagy pathway can be also inhibited by downregulation and/or upregulation of miRNAs gene expression.
Paper: Optimization of BCG Therapy Targeting Neutrophil Extracellular Traps, Autophagy, and miRNAs in Bladder Cancer: Implications for Personalized Medicine. Chenyu Mao, et al. Front Med (Lausanne). 2021;8:735590. PMC8514698, F2
Pathway figure: Optimization of BCG Therapy Targeting Neutrophil Extracellular Traps, Autophagy, and miRNAs in Bladder Cancer: Implications for Personalized Medicine
